Honghua extract, Carthamus tinctorius
Rattus norvegicus, Comparative Toxicogenomics Database, MeSH C079426

Interactions in context:
- Honghua extract, Carthamus tinctorius inhibits the reaction [Lipopolysaccharides results in increased expression of AIFM1 protein] (PMID 31486215)
- Honghua extract, Carthamus tinctorius inhibits the reaction [Lipopolysaccharides results in decreased phosphorylation of AKT1 protein] (PMID 31486215)
- Honghua extract, Carthamus tinctorius inhibits the reaction [Lipopolysaccharides results in increased expression of and results in decreased phosphorylation of BAD protein] (PMID 31486215)
- Honghua extract, Carthamus tinctorius inhibits the reaction [Lipopolysaccharides results in increased expression of BAX protein] (PMID 31486215)
- Honghua extract, Carthamus tinctorius inhibits the reaction [Lipopolysaccharides results in decreased expression of BCL2 protein] (PMID 31486215)
- Honghua extract, Carthamus tinctorius inhibits the reaction [Lipopolysaccharides results in increased expression of BID protein] (PMID 31486215)
- Honghua extract, Carthamus tinctorius inhibits the reaction [Lipopolysaccharides results in increased expression of BID protein alternative form] (PMID 31486215)
- Honghua extract, Carthamus tinctorius inhibits the reaction [Lipopolysaccharides results in increased cleavage of CASP3 protein] (PMID 31486215)
- IGF1R protein affects the reaction [Honghua extract, Carthamus tinctorius inhibits the reaction [Lipopolysaccharides results in increased cleavage of CASP3 protein]] (PMID 31486215)
- tyrphostin AG 1024 inhibits the reaction [Honghua extract, Carthamus tinctorius inhibits the reaction [Lipopolysaccharides results in increased cleavage of CASP3 protein]] (PMID 31486215)
- Honghua extract, Carthamus tinctorius inhibits the reaction [Lipopolysaccharides results in increased cleavage of CASP8 protein] (PMID 31486215)
- IGF1R protein affects the reaction [Honghua extract, Carthamus tinctorius inhibits the reaction [Lipopolysaccharides results in increased cleavage of CASP8 protein]] (PMID 31486215)
- Honghua extract, Carthamus tinctorius inhibits the reaction [Lipopolysaccharides results in increased cleavage of CASP9 protein] (PMID 31486215)
- IGF1R protein affects the reaction [Honghua extract, Carthamus tinctorius inhibits the reaction [Lipopolysaccharides results in increased cleavage of CASP9 protein]] (PMID 31486215)
- tyrphostin AG 1024 inhibits the reaction [Honghua extract, Carthamus tinctorius inhibits the reaction [Lipopolysaccharides results in increased cleavage of CASP9 protein]] (PMID 31486215)
- Honghua extract, Carthamus tinctorius inhibits the reaction [Lipopolysaccharides results in increased expression of FADD protein] (PMID 31486215)
- Honghua extract, Carthamus tinctorius inhibits the reaction [Lipopolysaccharides results in increased expression of FAS protein] (PMID 31486215)
- Honghua extract, Carthamus tinctorius inhibits the reaction [Lipopolysaccharides results in increased expression of FASLG protein] (PMID 31486215)
- Honghua extract, Carthamus tinctorius inhibits the reaction [Lipopolysaccharides results in increased expression of and results in increased phosphorylation of GATA4 protein] (PMID 31714667)
- IGF1R protein affects the reaction [Honghua extract, Carthamus tinctorius inhibits the reaction [Lipopolysaccharides results in increased phosphorylation of GATA4 protein]] (PMID 31714667)
- tyrphostin AG 1024 inhibits the reaction [Honghua extract, Carthamus tinctorius inhibits the reaction [Lipopolysaccharides results in increased phosphorylation of GATA4 protein]] (PMID 31714667)
- Honghua extract, Carthamus tinctorius inhibits the reaction [Lipopolysaccharides results in decreased expression of IGF1 protein] (PMID 31486215)
- Honghua extract, Carthamus tinctorius inhibits the reaction [Lipopolysaccharides results in decreased expression of and results in decreased phosphorylation of IGF1R protein] (PMID 31486215)
- IGF1R protein affects the reaction [Honghua extract, Carthamus tinctorius inhibits the reaction [Lipopolysaccharides results in increased phosphorylation of NPPA protein]] (PMID 31714667)
- IGF1R protein affects the reaction [Honghua extract, Carthamus tinctorius inhibits the reaction [Lipopolysaccharides results in increased phosphorylation of NPPB protein]] (PMID 31714667)
- tyrphostin AG 1024 inhibits the reaction [Honghua extract, Carthamus tinctorius inhibits the reaction [Lipopolysaccharides results in decreased expression of IGF1R protein]] (PMID 31486215)
- Honghua extract, Carthamus tinctorius inhibits the reaction [Lipopolysaccharides results in increased expression of IGF2R protein] (PMID 31714667)
- Honghua extract, Carthamus tinctorius inhibits the reaction [Lipopolysaccharides results in increased expression of NPPA protein] (PMID 31714667)
- tyrphostin AG 1024 inhibits the reaction [Honghua extract, Carthamus tinctorius inhibits the reaction [Lipopolysaccharides results in increased expression of NPPA protein]] (PMID 31714667)
- Honghua extract, Carthamus tinctorius inhibits the reaction [Lipopolysaccharides results in increased expression of NPPB protein] (PMID 31714667)
- tyrphostin AG 1024 inhibits the reaction [Honghua extract, Carthamus tinctorius inhibits the reaction [Lipopolysaccharides results in increased expression of NPPB protein]] (PMID 31714667)
- Honghua extract, Carthamus tinctorius inhibits the reaction [Lipopolysaccharides results in increased expression of and results in increased phosphorylation of PLCB3 protein] (PMID 31714667)
- Honghua extract, Carthamus tinctorius inhibits the reaction [Lipopolysaccharides results in increased expression of PPP3CA protein] (PMID 31714667)
- Honghua extract, Carthamus tinctorius inhibits the reaction [Lipopolysaccharides results in increased expression of TNF protein] (PMID 31486215)

Effects on cell and tissue processes:
- Honghua extract, Carthamus tinctorius inhibits the reaction [Lipopolysaccharides results in increased apoptotic process], in Embryo, Mammalian, Heart, Myoblasts, Cell Line (PMID 31486215)
- Honghua extract, Carthamus tinctorius inhibits the reaction [Lipopolysaccharides results in increased cardiac muscle hypertrophy], in Heart, Myoblasts, Cell Line (PMID 31714667)
- 2-(4-morpholinyl)-8-phenyl-4H-1-benzopyran-4-one inhibits the reaction [Honghua extract, Carthamus tinctorius inhibits the reaction [Lipopolysaccharides results in decreased cellular metabolic process]], in Embryo, Mammalian, Heart, Myoblasts, Cell Line (PMID 31486215)
- Honghua extract, Carthamus tinctorius inhibits the reaction [Lipopolysaccharides results in decreased cellular metabolic process], in Embryo, Mammalian, Heart, Myoblasts, Cell Line (PMID 31486215)
- tyrphostin AG 1024 inhibits the reaction [Honghua extract, Carthamus tinctorius inhibits the reaction [Lipopolysaccharides results in decreased cellular metabolic process]], in Embryo, Mammalian, Heart, Myoblasts, Cell Line (PMID 31486215)
- Honghua extract, Carthamus tinctorius inhibits the reaction [Lipopolysaccharides results in increased cytolysis], in Embryo, Mammalian, Heart, Myoblasts, Cell Line (PMID 31486215)
- Honghua extract, Carthamus tinctorius inhibits the reaction [Lipopolysaccharides results in increased mitochondrial depolarization], in Embryo, Mammalian, Heart, Myoblasts, Cell Line, Mitochondria (PMID 31486215)
- Honghua extract, Carthamus tinctorius inhibits the reaction [Lipopolysaccharides affects regulation of cell size], in Heart, Myoblasts, Cell Line (PMID 31714667)
